A compound

Properties:
  Formula: C26H37NO6
  Exact mass: 459.2621
  Mol weight: 459.57

This compound is Militarinone A.
KEGG compound C12333

Cross-references:
  PubChem: 582723
  ChEBI: 31850
  KNApSAcK: C00044933
  J-GLOBAL: J1.703.053A
